3-Methoxy-4-hydroxyphenylacetaldehyde (cpd03311) in ModelSEED biochemistry

formula C9H10O3, charge 0, mass 166.0; SMILES COc1cc(CC=O)ccc1O; InChIKey GOQGGGANVKPMNH-UHFFFAOYSA-N

Synonyms: (4-Hydroxy-3-methoxyphenyl)acetaldehyde; Homovanillin

KEGG C05581; BiGG 3mox4hpac

Formed in:
- H2O + O2 + 3-Methoxytyramine => NH3 + H2O2 + 3-Methoxy-4-hydroxyphenylacetaldehyde (rxn03342, EC 1.4.3.4)
Consumed in:
- H2O + NAD + 3-Methoxy-4-hydroxyphenylacetaldehyde => NADH + 2 H+ + Homovanillate (rxn03340, EC 1.2.1.5)
- H2O + NADP + 3-Methoxy-4-hydroxyphenylacetaldehyde => NADPH + 2 H+ + Homovanillate (rxn03341, EC 1.2.1.5)